Respiratory distress/arrest leads to N/A, hypoxia
Key event relationship 592, AOP-Wiki
Upstream event: Respiratory distress/arrest
Downstream event: N/A, hypoxia

Part of:
- Sodium channel inhibition leading to congenital malformations (AOP 94)